4,4,',4'',4'''-(carbonylbis(imino-5,1,3-benzenetriylbis(carbonylimino)))tetrakis(benzene-1,3-disulfonate)
Rattus norvegicus, Comparative Toxicogenomics Database, MeSH C110258

Interactions in context:
- 4,4,',4'',4'''-(carbonylbis(imino-5,1,3-benzenetriylbis(carbonylimino)))tetrakis(benzene-1,3-disulfonate) inhibits the reaction [4-ethylphenol results in increased phosphorylation of MAPK1 protein] (PMID 22230296)
- 4,4,',4'',4'''-(carbonylbis(imino-5,1,3-benzenetriylbis(carbonylimino)))tetrakis(benzene-1,3-disulfonate) inhibits the reaction [4-propylphenol results in increased phosphorylation of MAPK1 protein] (PMID 22230296)
- 4,4,',4'',4'''-(carbonylbis(imino-5,1,3-benzenetriylbis(carbonylimino)))tetrakis(benzene-1,3-disulfonate) inhibits the reaction [Estrone results in increased phosphorylation of MAPK1 protein] (PMID 22230296)
- 4,4,',4'',4'''-(carbonylbis(imino-5,1,3-benzenetriylbis(carbonylimino)))tetrakis(benzene-1,3-disulfonate) inhibits the reaction [4-ethylphenol results in increased phosphorylation of MAPK3 protein] (PMID 22230296)
- 4,4,',4'',4'''-(carbonylbis(imino-5,1,3-benzenetriylbis(carbonylimino)))tetrakis(benzene-1,3-disulfonate) inhibits the reaction [4-propylphenol results in increased phosphorylation of MAPK3 protein] (PMID 22230296)
- 4,4,',4'',4'''-(carbonylbis(imino-5,1,3-benzenetriylbis(carbonylimino)))tetrakis(benzene-1,3-disulfonate) inhibits the reaction [Estrone results in increased phosphorylation of MAPK3 protein] (PMID 22230296)
